RHEA:81207: a 5-methoxy-2-methyl-3-(all-trans-polyprenyl)benzene-1,4-diol + A = a 5-methoxy-2-methyl-3-(all-trans-polyprenyl)benzoquinone + AH2

Left side:
- a 5-methoxy-2-methyl-3-(all-trans-polyprenyl)benzene-1,4-diol: POLYMER:10859; formula C8H10O3(C5H8)n, charge (0)(0)n; polymer of CHEBI:84167
- A [hydrogen acceptor]: CHEBI:13193; formula R, charge 0; SMILES *
Right side:
- a 5-methoxy-2-methyl-3-(all-trans-polyprenyl)benzoquinone: POLYMER:19655; formula C8H8O3(C5H8)n, charge (0)(0)n; polymer of CHEBI:231829
- AH2 [hydrogen donor]: CHEBI:17499; formula H2R, charge 0; SMILES [H]*[H]
Status: approved, chemically balanced.
Specific form of: a quinone + AH2 = a quinol + A (RHEA:51920)

Literature: PMID:38425362
